Pyruvate Metabolism in Escherichia coli BW2952
Subsystem of iBWG_1329, a genome-scale metabolic model of Escherichia coli BW2952. It holds 11 reactions and 36 genes.

1. Acetyl-CoA synthetase (ACS), EC 6.2.1.1
   Acetate + ATP + Coenzyme A → Acetyl-CoA + AMP + Diphosphate  (cytosol)
   Genes: BWG_RS20960

2. Acetaldehyde dehydrogenase (acetylating) (ACALD), EC 1.2.1.10
   Acetaldehyde + Coenzyme A + Nicotinamide adenine dinucleotide ⇌ Acetyl-CoA + H+ + Nicotinamide adenine dinucleotide - reduced  (cytosol)
   Genes: BWG_RS01345 or BWG_RS05910

3. Pyruvate synthase (POR5)
   Coenzyme A + 2 Flavodoxin semi oxidized + Pyruvate ⇌ Acetyl-CoA + CO2 + 2 Flavodoxin reduced + H+  (cytosol)
   Genes: (BWG_RS03065 and BWG_RS06690) or (BWG_RS14510 and BWG_RS06690)

4. Phosphotransacetylase (PTAr), EC 2.3.1.8
   Acetyl-CoA + Phosphate ⇌ Acetyl phosphate + Coenzyme A  (cytosol)
   Genes: BWG_RS11435 or BWG_RS12255

5. Acetate kinase (ACKr), EC 2.7.2.15, 2.7.2.1
   Acetate + ATP ⇌ Acetyl phosphate + ADP  (cytosol)
   Genes: BWG_RS15620 or BWG_RS11430 or BWG_RS09155

6. Alcohol dehydrogenase (ethanol) (ALCD2x), EC 1.1.1.71, 1.1.1.1
   Ethanol + Nicotinamide adenine dinucleotide ⇌ Acetaldehyde + H+ + Nicotinamide adenine dinucleotide - reduced  (cytosol)
   Genes: BWG_RS07210 or BWG_RS05910 or BWG_RS01370

7. D-lactate dehydrogenase (LDH_D), EC 1.1.1.28
   D-Lactate + Nicotinamide adenine dinucleotide ⇌ H+ + Nicotinamide adenine dinucleotide - reduced + Pyruvate  (cytosol)
   Genes: BWG_RS10595 or BWG_RS06705

8. Pyruvate formate lyase (PFL), EC 2.3.1.54
   Coenzyme A + Pyruvate → Acetyl-CoA + Formate  (cytosol)
   Genes: (BWG_RS04215 and BWG_RS15615) or (BWG_RS19990 and BWG_RS19995) or ((BWG_RS04215 and BWG_RS15615) and BWG_RS12905)

9. Formate-hydrogen lyase (FHL)
   Formate + H+ → CO2 + Hydrogen  (cytosol)
   Genes: (BWG_3793 and (BWG_RS12385 and BWG_RS12390 and hycD and BWG_RS12400 and hyfE and BWG_RS12410 and BWG_RS12415 and BWG_RS12420 and BWG_RS12425 and BWG_RS12430)) or (BWG_3793 and (BWG_RS13590 and BWG_RS13595 and BWG_RS12415 and hycD and BWG_RS13610 and BWG_RS13615)) Closed in the default model.

10. Pyruvate flavodoxin oxidoreductase (PFOR), EC 1.2.7.-, 1.2.7.1
   Coenzyme A + Flavodoxin (oxidized) - obsolete + H+ + Pyruvate → Acetyl-CoA + CO2 + Flavodoxin (reduced) - obsolete  (cytosol)
   Genes: (BWG_RS03065 and BWG_RS06690) or (BWG_RS14510 and BWG_RS06690)

11. Oxaloacetate decarboxylase (OAADC), EC 4.1.1.3, 1.1.1.38, 1.1.1.40
   H+ + Oxaloacetate → CO2 + Pyruvate  (cytosol)
   Genes: BWG_RS09160

Genes: BWG_RS01345, BWG_RS05910, BWG_RS20960, BWG_RS15620, BWG_RS11430, BWG_RS09155, BWG_RS07210, BWG_RS01370, BWG_3793, BWG_RS12385, BWG_RS12390, hycD, BWG_RS12400, hyfE, BWG_RS12410, BWG_RS12415, BWG_RS12420, BWG_RS12425, BWG_RS12430, BWG_RS13590, BWG_RS13595, BWG_RS13610, BWG_RS13615, BWG_RS10595, BWG_RS06705, BWG_RS09160, BWG_RS04215, BWG_RS15615, BWG_RS19990, BWG_RS19995, BWG_RS12905, BWG_RS03065, BWG_RS06690, BWG_RS14510, BWG_RS11435, BWG_RS12255